Malonyl-CoA biosynthesis in Coxiella burnetii (strain Dugway 5J108-111)

Class: Lipid metabolism

Sub-pathway: malonyl-CoA from acetyl-CoA
Step 1 of 1: Acetyl-coenzyme A carboxylase carboxyl transferase subunit alpha, gene accA (CBUD_0474), UniProt A9KF93, EC 2.1.3.15
  N(6)-carboxybiotinyl-L-lysyl-[protein] + acetyl-CoA = N(6)-biotinyl-L-lysyl-[protein] + malonyl-CoA [RHEA:54728]
  Location: Cytoplasm
  Evidence for the pathway: by sequence model
Step 1 of 1: Acetyl-coenzyme A carboxylase carboxyl transferase subunit beta, gene accD (CBUD_0957), UniProt A9KFZ6, EC 2.1.3.15
  N(6)-carboxybiotinyl-L-lysyl-[protein] + acetyl-CoA = N(6)-biotinyl-L-lysyl-[protein] + malonyl-CoA [RHEA:54728]
  Cofactors: Zn(2+)
  Location: Cytoplasm
  Evidence for the pathway: by sequence model
